Candidate Homo sapiens genes, from OCR of the figure and alias matching: ARF6

Caption: Black arrows represent mRNA, protein, or phytohormone products. Blue dashed T-bars indicate the suggested molecular events leading to the repression of ARF gene expressions and auxin synthesis. Gray letters represent negative effects of TENGU on each part of the floral maturation pathway.
Paper: The phytoplasmal virulence factor TENGU causes plant sterility by downregulating of the jasmonic acid and auxin pathways. Nami Minato, et al. Sci Rep. 2014;4:7399. PMC4261181, F6
Pathway figure: The phytoplasmal virulence factor TENGU causes plant sterility by downregulating of the jasmonic acid and auxin pathways
